IMP biosynthesis via de novo pathway in Actinobacillus succinogenes (strain ATCC 55618 / DSM 22257 / CCUG 43843 / 130Z)

Class: Purine metabolism

Sub-pathway: 5-amino-1-(5-phospho-D-ribosyl)imidazole from N(2)-formyl-N(1)-(5-phospho-D-ribosyl)glycinamide
Step 2 of 2: Phosphoribosylformylglycinamidine cyclo-ligase, gene purM (Asuc_0729), UniProt A6VMA4, EC 6.3.3.1
  2-formamido-N(1)-(5-O-phospho-beta-D-ribosyl)acetamidine + ATP = 5-amino-1-(5-phospho-beta-D-ribosyl)imidazole + ADP + phosphate + H(+) [RHEA:23032]
  Location: Cytoplasm
  Evidence for the pathway: by sequence model

Sub-pathway: 5-amino-1-(5-phospho-D-ribosyl)imidazole-4-carboxamide from 5-amino-1-(5-phospho-D-ribosyl)imidazole-4-carboxylate
Step 1 of 2: Phosphoribosylaminoimidazole-succinocarboxamide synthase, gene purC (Asuc_0983), UniProt A6VN04, EC 6.3.2.6
  5-amino-1-(5-phospho-D-ribosyl)imidazole-4-carboxylate + L-aspartate + ATP = (2S)-2-[5-amino-1-(5-phospho-beta-D-ribosyl)imidazole-4-carboxamido]succinate + ADP + phosphate + 2 H(+) [RHEA:22628]
  Evidence for the pathway: by sequence model
